Source: MetaCyc pathway diagram

Processes:
1. acrylate + coenzyme A + H+ => acryloyl-CoA + H2O
   catalysed by: AcuN
2. 2 H2O + acryloyl-CoA => H+ + 3-hydroxypropanoate + coenzyme A
   catalysed by: AcuK
3. 3-hydroxypropanoate + NAD+ => 3-oxopropanoate + NADH + H+
   catalysed by: 3-hydroxypropanonate dehydrogenase [mitochondrion]; DddA
4. coenzyme A + 3-oxopropanoate + NAD(P)+ => acetyl-CoA + NAD(P)H + CO2
   catalysed by: DddC

This is the pathway acrylate degradation I

Identifier: PWY-6373
